A screening test platform to predict the effects of different treatments on macrophage polarization and inflammation in vitro
Multivariate Screening and Automated Clustering of Macrophage Immunoreactome to Nanoparticles and Photothermal Therapy. Sonia Becharef, et al. Adv Sci (Weinh). 2025 Aug;12(31). PMC12376647, S1

Schematic illustration of a screening test platform to predict the effects of different treatments on macrophage polarization and inflammation in vitro. PMA: phorbol 12‐myristate 13‐acetate; Dexa: dexamethasone; IRF: interferon regulatory factor pathway; NF‐κB: nuclear factor kappa B pathway; SEAP: secreted embryonic alkaline phosphatase. QB: QUANTI‐Blue, QL: QUANTI‐Luc, TLR: toll‐like receptor; NPs: nanoparticle, ISRE: interferon stimulated response element. Scheme created with BioRender.com

Automatic matches of the figure's words to Homo sapiens gene names (unchecked): IRF6, GLI2, IL1A, IL1B, IL6, IL12A, IL12B, TNF, CD80, NOS2, ISYNA1, CD86, NFKB1, TRIM63, IL4, IL13, TGFB1, TGFB2, TGFB3, CCL18, NPS, ARG1, TINAGL1, CD163, MRC1, CD209
